A KEGG ortholog group

Functional classification:
* KEGG Orthology (KO) > Brite Hierarchies > Protein families: signaling and cellular processes > Antimicrobial resistance genes
* Antimicrobial resistance genes > Gene variants > Aminoglycoside resistance genes > O-Nucleotidyltransferases

The ortholog described above: aminoglycoside 6-adenylyltransferase
KEGG ortholog K05593
Symbol: aadK
EC: 2.7.7.-

Genes in model organisms:
* Bacillus subtilis subsp. subtilis 168: aadK

References:
* Shaw KJ et al. Molecular genetics of aminoglycoside resistance genes and familial relationships of the aminoglycoside-modifying enzymes. Microbiol Rev 57:138-63 (1993) PMID:8385262
